Reaction: testosterone,reduced-ferredoxin:oxygen oxidoreductase (1alpha-hydroxylating)
KEGG reaction R11349

Equation
Testosterone + Reduced ferredoxin + Oxygen + H+ <=> 1alpha-Hydroxytestosterone + H2O + Oxidized ferredoxin

Compounds
H2O (C00001, H2O)
Oxygen (C00007, O2)
H+ (C00080, H)
Reduced ferredoxin (C00138)
Oxidized ferredoxin (C00139)
Testosterone (C00535, C19H28O2)
1alpha-Hydroxytestosterone (C21296, C19H28O3)

Substrate-product pairs
Testosterone / 1alpha-Hydroxytestosterone (RC01218)

Enzymes
C-19 steroid 1alpha-hydroxylase (EC 1.14.15.19)

Cross-references
RHEA: 50343
